Ubb (MGI:MGI:98888)
GO-CAM causal activity model. Organism: Mus musculus.

Annotated activities:
- Ubb acts causally upstream of or within fat pad development [PMID 18299572]
- Ubb acts causally upstream of or within regulation of mitochondrial membrane potential [PMID 17571083]
- Ubb acts causally upstream of or within adipose tissue development [PMID 18299572]
- Ubb acts causally upstream of or within male meiosis I (occurs in spermatocyte) [PMID 18070917]
- Ubb acts causally upstream of or within neuron projection morphogenesis [PMID 17571083]
- Ubb acts causally upstream of or within positive regulation of intrinsic apoptotic signaling pathway by p53 class mediator [PMID 17571083]
- Ubb acts causally upstream of or within mitochondrion transport along microtubule [PMID 17571083]
- Ubb acts causally upstream of or within regulation of proteasomal protein catabolic process [PMID 17571083]
- Ubb acts causally upstream of or within regulation of neuron apoptotic process [PMID 17571083]
- Ubb acts causally upstream of or within male gonad development (results in development of testis) [PMID 18070917]
- Ubb acts causally upstream of or within hypothalamus gonadotrophin-releasing hormone neuron development [PMID 18299572]
- Ubb acts causally upstream of or within female gonad development [PMID 18070917]
- Ubb acts causally upstream of or within energy homeostasis [PMID 18299572]
- Ubb acts causally upstream of or within female meiosis I (occurs in oocyte) [PMID 18070917]
- Ubb acts causally upstream of or within seminiferous tubule development (results in development of seminiferous tubule) [PMID 18070917]
Other statements:
- Ubb (located in mitochondrion) [PMID 17571083]
- Ubb (located in neuron projection) [PMID 17571083]
- Ubb (located in neuronal cell body) [PMID 17571083]